Reaction: NAD+ + (S)-3-Hydroxyhexadecanoyl-CoA <-> NADH + H+ + 3-Oxopalmitoyl-CoA (SABIO-RK)

Homo sapiens: long-chain-3-hydroxyacyl-CoA dehydrogenase (EC 1.1.1.211), HADHA (P40939). Source: Human liver long-chain 3-hydroxyacyl-coenzyme A dehydrogenase is a multifunctional membrane-bound beta-oxidation enzyme of mitochondria (PMID 1550553).
  3-Oxopalmitoyl-CoA + H+ + NADH => NAD+ + (S)-3-Hydroxyhexadecanoyl-CoA; tissue liver
Homo sapiens: 3-hydroxyacyl-CoA dehydrogenase (EC 1.1.1.35).
  H+ + NADH + 3-Oxopalmitoyl-CoA => (S)-3-Hydroxyhexadecanoyl-CoA + NAD+; rate law Michaelis-Menten; recombinant; pH 7, 25 °C; Km(3-Oxopalmitoyl-CoA) 1.6e-05 ± 1e-06 M, kcat 24 ± 1 s^-1, concentration(3-Oxopalmitoyl-CoA) 2e-05 M, concentration(NADH) 0.0001 M
Homo sapiens: 3-hydroxyacyl-CoA dehydrogenase (EC 1.1.1.35), HSD17B10 (Q99714). Source: A human brain L-3-hydroxyacyl-coenzyme A dehydrogenase is identical to an amyloid beta-peptide-binding protein involved in Alzheimer`s disease (PMID 9553139).
  3-Oxopalmitoyl-CoA + H+ + NADH => NAD+ + (S)-3-Hydroxyhexadecanoyl-CoA; tissue fetal brain; rate law Michaelis-Menten; recombinant; pH 7, 25 °C; Km(NADH) 5e-06 ± 1e-06 M, kcat 24 ± 1 s^-1, concentration(3-Oxopalmitoyl-CoA) 2e-05 M, concentration(NADH) 0.0001 M